KDM4D (Homo sapiens): relations recorded in Comparative Toxicogenomics Database
Pathway Commons computed the links between genes from records about chemicals. Many just mean that two genes share a chemical or a treatment in the cited papers.

KDM4D has its expression controlled by NOG [PMID 27188386].
KDM4D is affected by 2,3,7,8-tetrachlorodibenzodioxine [PMID 22574217]; CGP 52608 [PMID 28238834]; Lactic Acid [PMID 30851411]; T-2 toxin [PMID 34581912]; acrylamide [PMID 32763439]; aflatoxin B1 [PMID 27153756]; copper(II) sulfate [PMID 19549813]; dorsomorphin [PMID 27188386]; hydrogen peroxide [PMID 34581912]; iron dichloride [PMID 35984750]; kojic acid [PMID 16595896]; methylmercury chloride [PMID 28001369]; nitric oxide [PMID 23546878]; phenylmercury acetate [PMID 26272509, 27188386]; potassium chromate [PMID 22714537]; sodium arsenite [PMID 34032870]; sunitinib [PMID 31533062]; trichostatin A [PMID 24935251]; valproic acid [PMID 26272509, 27188386, 29154799]; vanadyl sulfate [PMID 16330358].
KDM4D is in a complex with RORA.